MNXR135373: reaction in the MetaNetX namespace

Reaction: AH2 + H2 + N-Hydroxy-amino acid = A + 2-Oxoacid oxime
Not balanced or not checked.
Compounds:
- AH2 (MNXM1102421; seedM:cpd11610)
- H2 (MNXM1108018; chebi:18276), H2, charge 0, SMILES [H][H]
- N-Hydroxy-amino acid (MNXM739019; keggC:C05710), C2H4NO3*, charge 0, SMILES [*][C@H](NO)C(=O)O
- A (MNXM35; chebi:13193), H4*, charge 0, SMILES [H][*]([H])([H])[H]
- 2-Oxoacid oxime (MNXM6071; keggC:C05718), C2H2NO3*, charge 0, SMILES [*]/C(=N\O)C(=O)O

The same reaction in each source database:
- ModelSEED rxn06821: AH2 + H2 + N-Hydroxy-amino acid = A + 2-Oxoacid oxime
